# References for The TMEM263 (TMEM263) Family (TC 8.A.101)

Rizzi, S., C. Schwarzer, L. Kremser, H.H. Lindner, and H.G. Knaus. (2015). Identification of potential novel interaction partners of the sodium-activated potassium channels Slick and Slack in mouse brain. Biochem Biophys Rep 4: 291-298.